Protein complexes predicted from mass spectrometry experiments, hu.MAP 3.0, confidence level 1 of 6 (1 is the highest)
Organism: Homo sapiens
Each line gives the genes, then the name.

RAB11FIP3, RAB11FIP4 -> Complex 02560.1
HSPD1, NIPSNAP1, SLC25A39 -> Complex 02561.1
SKIC3, RPS27L -> Complex 02562.1
CXADR, LIPT1 -> Complex 02563.1
GCA, SRI, TMEM255A -> Complex 02564.1
AKAP6, SPANXN3, PCP2 -> Complex 02565.1
ELAPOR2, BMPR2, ARMH4 -> Complex 02566.1
NEK9, NEK7, NEK6 -> Complex 02567.1
ZNF593, HOXA9, RNF220, BNC2, CACTIN, MBD6, ZFP91, BAG1, SP140L, GPATCH2L, SS18L2, POLDIP2, CHCHD2 -> Complex 02568.1
KCNJ11, IL17RC, DISP1 -> Complex 02569.1
XPC, HLTF, RNF146 -> Complex 02570.1
GRIN2A, GRIN2B -> Complex 02571.1
PKD2, PKD2L2 -> Complex 02572.1
SRFBP1, RPF1 -> Complex 02573.1
TET3, NUP62CL -> Complex 02574.1
LONRF1, ISCU -> Complex 02575.1
LDAF1, GIMAP2 -> Complex 02576.1
ACADS, PDHA2, SEC22C -> Complex 02577.1
FHIP2B, FAM9B, MNS1 -> Complex 02578.1
ELAVL2, ELAVL3 -> Complex 02579.1
ARL8A, ARL8B, SPG21 -> Complex 02580.1
ORMDL2, ORMDL3 -> Complex 02581.1
ANO9, ANO4, TMEM101 -> Complex 02582.1
IFITM1, TMEM128, TMEM208 -> Complex 02583.1
ADGRL2, FADS2, ATP1B3 -> Complex 02584.1
CREB1, ATF1 -> Complex 02585.1
ORC4, DNAJC25 -> Complex 02586.1
YJU2B, ZNF12 -> Complex 02587.1
OC90, PIP4P2 -> Complex 02588.1
IFNLR1, TMEM18 -> Complex 02589.1
ERO1A, ERP44 -> Complex 02590.1
ACBD3, LIME1 -> Complex 02591.1
SHMT2, BRCC3, ABRAXAS2, ABRAXAS1, C9orf85, BABAM1, BABAM2 -> Complex 02592.1
MSI2, MRPL18 -> Complex 02593.1
SUPT5H, MYZAP, GTF2F2, GTF2F1, POLR2G -> Complex 02594.1
TRAF5, UNC13B, CCDC40 -> Complex 02595.1
SWI5, SFR1 -> Complex 02596.1
ESRRB, ESRRA, ESRRG, PPARGC1B -> Complex 02597.1
MAD2L1, PYM1 -> Complex 02598.1
HAS3, NCR1, SYP -> Complex 02599.1
